Reaction: 6-deoxocastasterone,NADPH---hemoprotein reductase:oxygen oxidoreductase (6alpha-hydroxylating)
KEGG reaction R07450

[Equation]
6-Deoxocastasterone + Oxygen + [Reduced NADPH---hemoprotein reductase] <=> 6alpha-Hydroxycastasterone + H2O + [Oxidized NADPH---hemoprotein reductase]

[Compounds]
* H2O (C00001, H2O)
* Oxygen (C00007, O2)
* [Reduced NADPH---hemoprotein reductase] (C03024)
* [Oxidized NADPH---hemoprotein reductase] (C03161)
* 6-Deoxocastasterone (C15802, C28H50O4)
* 6alpha-Hydroxycastasterone (C15803, C28H50O5)

[Substrate-product pairs]
* 6-Deoxocastasterone / 6alpha-Hydroxycastasterone (RC00661)

[Pathways]
* Brassinosteroid biosynthesis (map00905)
* Metabolic pathways (map01100)
* Biosynthesis of secondary metabolites (map01110)

[Modules]
* Castasterone biosynthesis, plants, campesterol => castasterone (M00371)

[Enzymes]
* brassinosteroid 6-oxygenase (EC 1.14.14.179)
* (EC 1.14.-.-)

[Orthologs]
* brassinosteroid 6-oxygenase (CYP85A1, BR6OX1, K09590): Arabidopsis BR6OX1
* brassinosteroid 6-oxygenase / brassinolide synthase (CYP85A2, BR6OX2, K12640): Arabidopsis BR6OX2
* brassinosteroid 6-oxygenase / brassinolide synthase (CYP85A3, K25959)

[Comment]
* the first step of two-step reaction (see R10669, R07450+R07451)
* subsequently R07451

[Cross-references]
* RHEA: 69878
